PHO2 (SGD:S000002264)
GO-CAM causal activity model. Organism: Saccharomyces cerevisiae S288C.

Annotated activities:
- PHO2 has DNA-binding transcription activator activity, RNA polymerase II-specific [genetic interaction: PMID 7902583]
- PHO2 has RNA polymerase II cis-regulatory region sequence-specific DNA binding [direct assay: PMID 2664469]
- PHO2 acts in regulation of histidine biosynthetic process [genetic interaction: PMID 3303332]
- PHO2 acts in positive regulation of transcription by RNA polymerase II [genetic interaction: PMID 7902583]
- PHO2 acts in regulation of purine nucleobase metabolic process [mutant phenotype: PMID 1495962]
- PHO2 acts in chromatin remodeling [mutant phenotype: PMID 2196175]
- PHO2 acts in positive regulation of phosphate metabolic process [genetic interaction: PMID 3915785]
- PHO2 has sequence-specific DNA binding [high throughput direct assay: PMID 19111667]
Other statements:
- PHO2 (located in cytosol) [direct assay: PMID 22932476]
- PHO2 (located in nucleus) [direct assay: PMID 1493793]